Variant: SMPD1 deficiency
KEGG variant 6609v1, Homo sapiens
Type: 
Gene: SMPD1  sphingomyelin phosphodiesterase isoform 1 precursor

## Variations
* mutations; OmimVar: 607608

## Networks
* Sphingolipid degradation (nt06014)
* Lysosome (nt06551)

## Diseases
* Niemann-Pick disease type A/B (H00137)

## Drugs that target it
* Olipudase alfa: D10820<JP/US>

## References
* Levran O et al. Niemann-Pick disease: a frequent missense mutation in the acid sphingomyelinase gene of Ashkenazi Jewish type A and B patients. Proc Natl Acad Sci U S A 88:3748-52 (1991) PMID:2023926
